Cd2+ (cpd01012) in ModelSEED biochemistry

formula Cd, charge 2, mass 112.0; SMILES [Cd+2]; InChIKey WLZRMCYVCSSEQC-UHFFFAOYSA-N

Synonyms: CADMIUM ION; Cd(2+); Cd++; Cd+2; CdII; cadmium(2+); cadmium(2+) ion; cadmium(II)

MetaCyc CD+2; ChEBI 48775; BiGG cd2

Formed in:
- H2O [inside] + ATP [inside] + Cd2+ [inside] => ADP [inside] + Phosphate [inside] + H+ [inside] + Cd2+ [outside] (rxn05516, EC 3.6.3.3, 3.6.3.46)
- H+ [outside] + K+ [outside] + Cd2+ [inside] <=> H+ [inside] + K+ [inside] + Cd2+ [outside] (rxn05517)
- H+ [outside] + Cd2+ [inside] <=> H+ [inside] + Cd2+ [outside] (rxn08196)
- Cd2+ [inside] <=> Cd2+ [outside] (rxn08197)
- H2O [inside] + ATP [inside] + Cd2+ [outside] => ADP [inside] + Phosphate [inside] + H+ [inside] + Cd2+ [inside] (rxn10453)
- H2O [outside] + ATP [outside] + Cd2+ [outside] => ADP [outside] + Phosphate [outside] + H+ [outside] + Cd2+ [inside] (rxn44288, EC 7.2.2.2)
- 2 H2CO3 [outside] + Cd2+ [outside] <=> 2 H2CO3 [inside] + Cd2+ [inside] (rxn55224)